MNXR188087: Exchange of D-Galactosyl-N-Acylsphingosine

Reaction: Galactocerebroside (homo sapiens) [side 1] = Galactocerebroside (homo sapiens) [side 2]
Mass and charge balanced. Transport between compartments.
Compounds:
- Galactocerebroside (homo sapiens) (MNXM1103989; biggM:galside_hs), C25H46NO8*, charge 0, SMILES [*]C(=O)N[C@@H](CO[C@@H]1O[C@H](CO)[C@H](O)[C@H](O)[C@H]1O)[C@H](O)/C=C/CCCCCCCCCCCCC

The same reaction in each source database:
- BiGG EX_galside_hs_e (Exchange of D-Galactosyl-N-Acylsphingosine): Galactocerebroside (homo sapiens) [model boundary] = Galactocerebroside (homo sapiens) [extracellular]
- BiGG GALSIDEter (Galactocerebroside Intracellular Transport): Galactocerebroside (homo sapiens) [endoplasmic reticulum] = Galactocerebroside (homo sapiens) [cytosol]
- BiGG GALSIDEtg (Galactocerebroside intracellular transport): Galactocerebroside (homo sapiens) [Golgi] = Galactocerebroside (homo sapiens) [cytosol]
- BiGG GALSIDEtl (Galactocerebroside intracellular transport): Galactocerebroside (homo sapiens) [lysosome] = Galactocerebroside (homo sapiens) [cytosol]
- BiGG GALSIDEtn (Galactocerebroside Intracellular Transport): Galactocerebroside (homo sapiens) [nucleus] = Galactocerebroside (homo sapiens) [cytosol]
